adenosine 3'-phosphate-5'-phosphate
Mus musculus, Comparative Toxicogenomics Database, MeSH C010840

Effects on cell and tissue processes:
- [bisphenol F affects purine nucleotide metabolic process] which results in increased abundance of adenosine 3'-phosphate-5'-phosphate, in Liver (PMID 38685157)
